Neuropharmacology of Cevimeline and Muscarinic Drugs—Focus on Cognition and Neurodegeneration
Neuropharmacology of Cevimeline and Muscarinic Drugs—Focus on Cognition and Neurodegeneration. Patrik Oleksak, et al. Int J Mol Sci. 2021 Aug;22(16):8908. PMC8396258, F3

Top: Simplified and schematic view of muscarinic acetylcholine receptors (mAChRs) type M1, M3, and M5 and their signaling pathway. The receptors are coupled to trimeric Gq/11 proteins composed of α-, β-, and γ-subunits. Upon ligand binding, mAChR undergoes a conformational change, resulting in dissociation of the α-subunit, which activates phospholipase C. Activated phospholipase C promotes the hydrolysis of phosphoinositol 4,5-bisphosphate. One of the hydrolysis products, diacylglycerol, promotes the translocation of protein kinase C from the cytoplasm to the cell membrane followed by the activation of kinase. Activated kinase mediates the phosphorylation of various proteins, which activate several gene transcription factors. The second product of the hydrolysis, inositiol 1,4,5-trisphosphate, is translocated to its receptors integrated into endoplasmic reticulum, resulting in the opening of calcium channels. Increasing intracellular calcium promotes several cellular responses. Middle: Simplified and schematic view of mAChRs type M2 and M4 including signaling pathway of the receptors coupled with trimeric Gi/o proteins. Upon ligand binding to the binding site of the receptor, the dissociated α-subunit inhibits adenylyl cyclase. The inhibition of adenylyl cyclase results in a decreased level of intramolecular cAMP. Reduced levels of cAMP as a second messenger decreases an activity of cAMP-dependent protein kinase A, which catalyzes the phosphorylation of several proteins followed by various cellular responses. Bottom: Simplified view of nicotinic acetylcholine receptors (nAChRs). The receptors are composed of five subunits and act as natural ion channels. Channels allow Na+, Ca2+ and K+ ions to flow down their electrochemical gradient; some of the channels enable the flow of selected cations only. The function of nAChRs can be modulated by neurotransmitters as well as by different toxins and drugs. The cross-section of the nAChR indicates binding sites of various modulators (colored triangles) and cation flow across the pore (colored arrows). The pentameric schematic view of nAChRs illustrates two main groups of the receptors (homomeric and heteromeric) with selected examples (α7, α9, α4β2, α4α6β2β3, and α3β4). The acetylcholine binding sites on nAChRs are depicted by green triangles. Abbreviations: ACh, acetylcholine; ADP, adenosine diphosphate; ARA, arachidonic acid; ATP, adenosine triphosphate; cAMP, cyclic adenosine monophosphate; DAG, diacylglycerol; Gi/o and Gq/11, G proteins; IP3, inositiol trisphosphate; LA, local anesthetics; NCA, noncompetitive agonists; PIP2, phosphatidylinositol 4,5-bisphosphate; PLC, phospholipase C; PKA, protein kinase A; PKC, protein kinase C; STR, steroids. Created with BioRender.com.
